MNXR199773: reaction in the MetaNetX namespace

Reaction: S-adenosyl-L-homocysteine (MNXM1102167) + CO2 (MNXM13) + (2S,3S,5S,7S)-3,7-dihydroxy-2,5,8,8-tetramethylnonanoyl-[ACP domain within AprG PKS] (MNXM1562615) + a holo [AprC acyl-carrier protein] (MNXM1562713) + 2 NADP(+) (MNXM5) + CoA (MNXM727276) = malonyl-CoA (MNXM1106093) + S-adenosyl-L-methionine (MNXM1363767) + (5S)-5-hydroxy-3,6,6-trimethylhept-2-enoyl-[AprC acyl-carrier protein] (MNXM1562654) + a holo ACP domain within [AprG PKS] (MNXM1562714) + 2 H(+) (MNXM1) + 2 NADPH (MNXM738702)
Mass and charge balanced.
Compounds:
- S-adenosyl-L-homocysteine (MNXM1102167; chebi:57856), C14H20N6O5S, charge 0, SMILES NC1=NC=NC2=C1N=CN2[C@@H]1O[C@H](CSCC[C@H]([NH3+])C(=O)[O-])[C@@H](O)[C@H]1O
- CO2 (MNXM13; chebi:16526), CO2, charge 0, SMILES O=C=O
- (2S,3S,5S,7S)-3,7-dihydroxy-2,5,8,8-tetramethylnonanoyl-[ACP domain within AprG PKS] (MNXM1562615; metacycM:3-7-DiOH-2-5-8-8-TetraMe-nonanoyl-AprG), C27H49N3O11PS*2, charge -1, SMILES [*]N[C@@H](COP(=O)([O-])OCC(C)(C)[C@@H](O)C(=O)NCCC(=O)NCCSC(=O)[C@@H](C)[C@@H](O)C[C@H](C)C[C@H](O)C(C)(C)C)C([*])=O
- a holo [AprC acyl-carrier protein] (MNXM1562713; metacycM:AprC-ACP), C14H25N3O8PS*2, charge -1, SMILES [*]N[C@@H](COP(=O)([O-])OCC(C)(C)[C@@H](O)C(=O)NCCC(=O)NCCS)C([*])=O
- NADP(+) (MNXM5; chebi:58349), C21H25N7O17P3, charge -3, SMILES NC(=O)C1=CC=C[N+]([C@@H]2O[C@H](COP(=O)([O-])OP(=O)([O-])OC[C@H]3O[C@@H](N4C=NC5=C4N=CN=C5N)[C@H](OP(=O)([O-])[O-])[C@@H]3O)[C@@H](O)[C@H]2O)=C1
- CoA (MNXM727276; chebi:57287), C21H32N7O16P3S, charge -4, SMILES CC(C)(COP(=O)([O-])OP(=O)([O-])OC[C@H]1O[C@@H](N2C=NC3=C2N=CN=C3N)[C@H](O)[C@@H]1OP(=O)([O-])[O-])[C@@H](O)C(=O)NCCC(=O)NCCS
- malonyl-CoA (MNXM1106093; chebi:57384), C24H33N7O19P3S, charge -5, SMILES CC(C)(COP(=O)([O-])OP(=O)([O-])OC[C@H]1O[C@@H](N2C=NC3=C2N=CN=C3N)[C@H](O)[C@@H]1OP(=O)([O-])[O-])[C@@H](O)C(=O)NCCC(=O)NCCSC(=O)CC(=O)[O-]
- S-adenosyl-L-methionine (MNXM1363767; chebi:59789), C15H23N6O5S, charge 1, SMILES C[S+](CC[C@H]([NH3+])C(=O)[O-])C[C@H]1O[C@@H](N2C=NC3=C2N=CN=C3N)[C@H](O)[C@@H]1O
- (5S)-5-hydroxy-3,6,6-trimethylhept-2-enoyl-[AprC acyl-carrier protein] (MNXM1562654; metacycM:5-OH-3-6-6-TriMe-Hept-2-enoyl-AprC), C24H41N3O10PS*2, charge -1, SMILES [*]N[C@@H](COP(=O)([O-])OCC(C)(C)[C@@H](O)C(=O)NCCC(=O)NCCSC(=O)/C=C(\C)C[C@H](O)C(C)(C)C)C([*])=O
- a holo ACP domain within [AprG PKS] (MNXM1562714; metacycM:AprG-ACP-Domain), C14H25N3O8PS*2, charge -1, SMILES [*]N[C@@H](COP(=O)([O-])OCC(C)(C)[C@@H](O)C(=O)NCCC(=O)NCCS)C([*])=O
- H(+) (MNXM1; mnx:PROTON), H, charge 1, SMILES [H+]
- NADPH (MNXM738702; chebi:57783), C21H26N7O17P3, charge -4, SMILES NC(=O)C1=CN([C@@H]2O[C@H](COP(=O)([O-])OP(=O)([O-])OC[C@H]3O[C@@H](N4C=NC5=C4N=CN=C5N)[C@H](OP(=O)([O-])[O-])[C@@H]3O)[C@@H](O)[C@H]2O)C=CC1

The same reaction in each source database:
- MetaCyc RXN-23082: (5S)-5-hydroxy-3,6,6-trimethylhept-2-enoyl-[AprC acyl-carrier protein] + a holo ACP domain within [AprG PKS] + malonyl-CoA + S-adenosyl-L-methionine + 2 NADPH + 2 H+ => (2S,3S,5S,7S)-3,7-dihydroxy-2,5,8,8-tetramethylnonanoyl-[ACP domain within AprG PKS] + coenzyme A + CO2 + S-adenosyl-L-homocysteine + 2 NADP+ + a holo [AprC acyl-carrier protein]
